H2BC8 (Homo sapiens): relations recorded in Comparative Toxicogenomics Database
This database curates links between chemicals and genes. Its gene-to-gene pairs are inferred by rule, often only because both genes are linked to the same chemical, so the cited papers may not show a direct effect.

H2BC8 has its expression controlled by PIK3CA [PMID 20453058].
H2BC8 is affected by (+)-catechin [PMID 24763279]; (-)-demecolcine [PMID 23649840]; 2,3,7,8-tetrachlorodibenzodioxine [PMID 20106945, 21632981]; Arsenic Trioxide [PMID 26705709]; Copper [PMID 20971185, 24690739]; Enterolactone [PMID 19167446]; Lactic Acid [PMID 30851411]; Licochalcone B [PMID 33647349]; N(alpha)-methyl-L-tryptophan [PMID 31054353]; N-Nitrosopyrrolidine [PMID 32234424]; N-methyl-4-phenylpyridinium [PMID 24810058, 28801915]; O-methyleugenol [PMID 32234424]; Resveratrol [PMID 19167446]; Zinc deficiency [PMID 18593933]; aflatoxin B1 [PMID 20106945, 27153756]; aristolochic acid A [PMID 33212167]; benzene-1,2,4-triol [PMID 17572062]; benzo[a]pyrene [PMID 20106945, 21632981, 32234424]; benzo[a]pyrene diol epoxide I [PMID 19150397, 20382639]; berberine [PMID 27311644]; bisphenol A [PMID 29275510]; cobalt dichloride [PMID 19376846]; copper(II) sulfate [PMID 19549813]; coumestrol [PMID 19167446]; crocidolite asbestos [PMID 25351596].
H2BC8 is affected by cyclosporin A [PMID 27989131]; dioxygen [PMID 26516004]; disulfiram [PMID 24690739]; doxorubicin [PMID 29803840]; formaldehyde [PMID 20655997, 23649840]; lucanthone [PMID 21148553]; maleic acid [PMID 28392987]; methyl methanesulfonate [PMID 23649840]; methylisothiazolinone [PMID 31629900]; paracetamol [PMID 29067470]; quercetin [PMID 21632981]; quinolin-8-ol [PMID 21632981]; silicon dioxide [PMID 23806026, 25351596, 33720480]; sodium arsenite [PMID 24516582]; tunicamycin [PMID 33545341]; valproic acid [PMID 28001369].